Platelet-activating factor acetylhydrolase IB subunit alpha (gene PAFAH1B1, UniProt P43033, BMDBP00231)

Organism: Bos taurus
Type: enzyme
General function: Involved in dynactin binding
Specific function: Positively regulates the activity of the minus-end directed microtubule motor protein dynein. May enhance dynein-mediated microtubule sliding by targeting dynein to the microtubule plus end. Required for several dynein- and microtubule-dependent processes such as the maintenance of Golgi integrity, the peripheral transport of microtubule fragments and the coupling of the nucleus and centrosome. Required during brain development for the proliferation of neuronal precursors and the migration of newly formed neurons from the ventricular/subventricular zone toward the cortical plate. Neuronal migration involves a process called nucleokinesis, whereby migrating cells extend an anterior process into which the nucleus subsequently translocates. During nucleokinesis dynein at the nuclear surface may translocate the nucleus towards the centrosome by exerting force on centrosomal microtubules. Also required for proper activation of Rho GTPases and actin polymerization at the leading edge of locomoting cerebellar neurons and postmigratory hippocampal neurons in response to calcium influx triggered via NMDA receptors. May also play a role in other forms of cell locomotion including the migration of fibroblasts during wound healing (By similarity). Non-catalytic subunit of an acetylhydrolase complex which inactivates platelet-activating factor (PAF) by removing the acetyl group at the SN-2 position. Required for pronuclear migration during fertilization. Required for dynein recruitment to microtubule plus ends and BICD2-bound cargos (By similarity).

Associated metabolites:
Calcium; Heparin; N-Methyl-D-aspartic acid